PEX5 (SGD:S000002652)
Organism: Saccharomyces cerevisiae S288C
Type: Gene Ontology causal activity model

Annotated activities:
- PEX5 acts in protein import into peroxisome matrix (input MLS1) [genetic interaction: PMID 27678487]
- PEX5 acts in protein import into peroxisome matrix, docking [physical interaction: PMID 16849337]
- PEX5 acts in protein import into peroxisome matrix (input DAL7) [genetic interaction: PMID 27678487]
- PEX5 has peroxisome signal sequence receptor activity [direct assay: PMID 7980572]
- PEX5 has protein-macromolecule adaptor activity; input PEX14 [physical interaction: PMID 15798189]
- PEX5 has protein-macromolecule adaptor activity; input PEX13 [physical interaction: PMID 15798189]
Other statements:
- PEX5 (located in cytosol) [direct assay: PMID 8858166]
- PEX5 (located in peroxisomal membrane) [direct assay: PMID 16849337]
- PEX5 (located in peroxisome) [direct assay: PMID 15632140]
- PEX5 (part of peroxisomal importomer complex) [direct assay: PMID 22375831]